Anthocyanidin Sambubioside Biosynthesis (SMP0012030, PW012891)

Organism: Arabidopsis thaliana
Category: Metabolite Pathway / Metabolic

Summary:
Anthocyanidin sambubioside biosynthesis is a pathway by which anthocyanins (plant pigments) become sambubiosides, diglucosides containing an attached xylose on the 2''-O-position of the 3-O-glucose moiety of anthocyanidins. First, anthocyanidin 3-O-glucoside 2'''-O-xylosyltransferase uses UDP to convert delphinidin 3-glucoside into delphinidin 3-sambubioside, cyanidin 3-glucoside into cyanidin 3-sambubioside, and pelargonidin 3-glucoside into pelargonidin-3-sambubioside. Second, the predicted enzyme anthocyanin 3-O-sambubioside 5-O-glucosyltransferase (coloured orange) is theorized to use UDP to convert cyanidin 3-sambubioside into cyanidin 3-sambubioside 5-glucoside and pelargonidin-3-sambubioside into pelargonidin 3-sambubioside-5-glucoside.

Reactions:
1. UDP-D-Xylose + Delphinidin 3-glucoside => Hydrogen Ion + Delphinidin 3-sambubioside + Uridine 5'-diphosphate; enzyme: anthocyanidin 3-O-glucoside 2'''-O-xylosyltransferase (UF3GT); EC 2.4.2.51
2. UDP-D-Xylose + Cyanidin 3-glucoside => Hydrogen Ion + Uridine 5'-diphosphate + Cyanidin 3-sambubioside; enzyme: anthocyanidin 3-O-glucoside 2'''-O-xylosyltransferase (UF3GT)
3. UDP-D-Xylose + Cyanidin 3-sambubioside => Cyanidin 3-sambubioside 5-glucoside + Uridine 5'-diphosphate; enzyme: anthocyanin 3-O-sambubioside 5-O-glucosyltransferase (?); EC 2.4.1.295
4. UDP-D-Xylose + pelargonidin 3-glucoside => pelargonidin 3-sambubioside + Hydrogen Ion + Uridine 5'-diphosphate; enzyme: anthocyanidin 3-O-glucoside 2'''-O-xylosyltransferase (UF3GT)
5. UDP-D-Xylose + pelargonidin 3-sambubioside => pelargonidin 3-sambubioside-5-glucoside + Uridine 5'-diphosphate; enzyme: anthocyanin 3-O-sambubioside 5-O-glucosyltransferase (?)

Linked pathways:
anthocyanin biosynthesis via pelargonidin 3-glucoside; anthocyanin biosynthesis via Cyanidin 3-glucoside; anthocyanin biosynthesis via Delphinidin 3-glucoside

Proteins:
anthocyanidin 3-O-glucoside 2'''-O-xylosyltransferase (UF3GT, Q9LVW3); anthocyanin 3-O-sambubioside 5-O-glucosyltransferase (?, Z0Z000)

Metabolites:
Cyanidin 3-glucoside; Cyanidin 3-sambubioside; Cyanidin 3-sambubioside 5-glucoside; Delphinidin 3-glucoside; Delphinidin 3-sambubioside; Hydrogen Ion; UDP-D-Xylose; Uridine 5'-diphosphate; pelargonidin 3-glucoside; pelargonidin 3-sambubioside; pelargonidin 3-sambubioside-5-glucoside

References:
PMID 21899608, PMID 11830144, PMID 10718197, PMID 27862469, PMID 11042215